hace1 (ZFIN:ZDB-GENE-110411-52)
GO-CAM causal activity model. Organism: Danio rerio.

Annotated activities:
- hace1 acts causally upstream of or within heart looping [mutant phenotype: PMID 29024245]
- hace1 acts causally upstream of or within atrioventricular valve formation [mutant phenotype: PMID 29024245]
- hace1 acts causally upstream of or within negative regulation of reactive oxygen species biosynthetic process [genetic interaction: PMID 29024245]
- hace1 acts causally upstream of or within cardiac ventricle morphogenesis [mutant phenotype: PMID 29024245]